# GABA-A
Type: protein family
Organism: Homo sapiens
Identifier: SIGNOR-PF61
Members: GABRP, GABRD, GABRA1, GABRB1, GABRG2, GABRR1, GABRB3, GABRR2, GABRA5, GABRA3, GABRA2, GABRB2, GABRA4, GABRE, GABRA6, GABRG1, GABRG3, GABRQ

Targets:
GABA-A (protein family) down-regulates CRHR1 (indirect). PMID 33536967
GABA-A (protein family) down-regulates CRHR2 (indirect). PMID 33536967
GABA-A (protein family) down-regulates Excitatory_synaptic_transmission (phenotype) (indirect). PMID 18790874
GABA-A (protein family) up-regulates the quantity of chloride (small molecule) by relocalization. PMID 18790874